EC 3.2.1.B3: sucrose 6-phosphate hydrolase (BRENDA)
Reaction: beta-D-fructofuranosyl 6-O-phosphono-alpha-D-glucopyranoside + H2O = alpha-D-glucopyranosyl 6-phosphate + beta-D-fructofuranose
Class: Hydrolases > Glycosylases > Glycosidases, i.e. enzymes that hydrolyse O- and S-glycosyl compounds
Synonyms: S-6-P hydrolase, scrB, scrB protein, ScrH, sucrose 6-phosphate hydrolase, sucrose-6-P hydrolase, sucrose-6-P-hydrolase, Sucrose-6-phosphate hydrolase, SusH
KEGG pathways: Biosynthesis of secondary metabolites; Galactose metabolism; Starch and sucrose metabolism
MetaCyc pathways: sucrose degradation III (sucrose invertase); sucrose degradation V (sucrose alpha-glucosidase)
BRENDA pathways: metabolism of disaccharids

Protein:
- Streptococcus pneumoniae, Actinobacillus succinogenes, Actinobacillus succinogenes NJ113 [Iyer 2007, Jiang 2014]
- Cgl2643 (Q8NMD5) (encoded by cg2927 gene that corresponds to the scrB gene; ATCC13032 as wild-type strain, deletion mutant); Corynebacterium glutamicum [Engels 2008]
- scrB (P13522); Streptococcus mutans, Streptococcus mutans serotype c, Streptococcus mutans serotype c UA159 [Wang 2003, Lunsford 1986]
- scrB (P27217); Klebsiella pneumoniae [Thompson 2001]

Natural substrates and products:
- beta-D-fructofuranosyl 6-O-phosphono-alpha-D-glucopyranoside + H2O -> alpha-D-glucose 6-phosphate + beta-D-fructose (i.e. sucrose 6-phosphate, important enzyme in the transport and metabolism of dietary sucrose. Streptococcus mutans coordinates the activities of enzyme IIscr and sucrose-6-phosphate hydrolase by transcriptional repressor ScrR binding to the promoter regions of the scr regulon); Streptococcus mutans [Wang 2003]
- sucrose + H2O -> alpha-D-glucose + beta-D-fructose (sucrose uptake and catabolism play important roles in colonization of the murine nasopharynx and an accessory role in the infection of the lung, but is dispensable in a model of bacteraemia. The two sucrose uptake systems are differentially expressed such that one is dominant during lung infection while the other is dominant in colonization of the nasopharynx. Sucrose is a major carbon source utilized by Streptococcus pneumoniae during colonization and infection of mucosal surfaces); Streptococcus pneumoniae [Iyer 2007]
- sucrose 6-phosphate + H2O -> alpha-D-glucose 6-phosphate + beta-D-fructose (metabolism of sucrose, alpha-D-glucose 6-phosphate + beta-D-fructose are metabolized via the glycolytic pathway to yíeld primary lactic acid); Klebsiella pneumoniae [Thompson 2001]
- sucrose 6-phosphate + H2O -> D-glucose 6-phosphate + D-fructose; Actinobacillus succinogenes, Actinobacillus succinogenes NJ113 [Jiang 2014]

Substrates and products:
- no detectable hydrolysis (at 1 mM) of any of the phosphorylated isomers of sucrose, the enzyme fails to hydrolyze other phospho-alpha-glucosides including maltose 6'-phosphate and trehalose 6-phosphate; Klebsiella pneumoniae [Thompson 2001]
- beta-D-fructofuranosyl 6-O-phosphono-alpha-D-glucopyranoside + H2O + H2O -> alpha-D-glucose 6-phosphate + beta-D-fructose (i.e. sucrose 6-phosphate); Klebsiella pneumoniae [Thompson 2001]
- beta-D-fructofuranosyl 6-O-phosphono-alpha-D-glucopyranoside + H2O -> alpha-D-glucose 6-phosphate + beta-D-fructose; Streptococcus mutans serotype c, Streptococcus mutans serotype c UA159 [Lunsford 1986]
- sucrose + H2O -> alpha-D-glucose + beta-D-fructose; Klebsiella pneumoniae, Streptococcus pneumoniae [Thompson 2001, Iyer 2007]
- sucrose + H2O -> D-glucose + D-fructose; Corynebacterium glutamicum [Engels 2008]
- sucrose 6-phosphate + H2O -> D-glucose 6-phosphate + D-fructose (no activity towards sucrose 6'-phosphate); Corynebacterium glutamicum [Engels 2008]

Metals and ions:
- Mg2+ (20% stimulation by MgSO4, 5 mM); Corynebacterium glutamicum [Engels 2008]

Activators (+):
- fructose 6-phosphate (1.5 fold stimulation, 10 mM); Corynebacterium glutamicum [Engels 2008]

Inhibitors (-):
- Ca2+ (CaCl2 inhibits activity of, 5 mM, 10% inhibition); Corynebacterium glutamicum [Engels 2008]
- fructose (reduced to 70% by the presence of 100 mM); Corynebacterium glutamicum [Engels 2008]
- Mn2+ (MnCl2 inhibits activity of, 5 mM, 26% inhibition); Corynebacterium glutamicum [Engels 2008]
- Zn2+ (ZnSO4 inhibits activity of, 5 mM, 98% inhibition); Corynebacterium glutamicum [Engels 2008]

KM:
- 0.04 mM for sucrose 6-phosphate (recombinant protein, pH 6.5, at 30°C); Corynebacterium glutamicum [Engels 2008]
- 0.08 mM for beta-D-fructofuranosyl 6-O-phosphono-alpha-D-glucopyranoside (pH 7.1, 37°C); Streptococcus mutans serotype c [Lunsford 1986]
- 0.0853 mM for beta-D-fructofuranosyl 6-O-phosphono-alpha-D-glucopyranoside (pH 7.5); Klebsiella pneumoniae [Thompson 2001]
- 190 mM for sucrose (recombinant protein, pH 6.5, at 30°C); Corynebacterium glutamicum [Engels 2008]
- 20.3 mM for sucrose (pH 7.5); Klebsiella pneumoniae [Thompson 2001]

Specific activity:
- cg2927 gene corresponds to the scrB gene and encodes sucrose 6-phosphate hydrolase, recombinant protein hydrolyzes sucrose 6-phosphate, sucrose 6-phosphate much more effective than sucrose as substrate, deletion mutant does not grow on sucrose as the sole carbon source, growth in the absence of enzyme activity severely decreased when sucrose is present in addition to glucose, fructose or acetate, transcriptional start sites analyzed, sucrose 6-phosphate hydrolase activity increased during growth in fructose- or sucrose-containing media, overexpression increases hydrolase activity sevenfold, no activity in the scrB deletion mutant; Corynebacterium glutamicum [Engels 2008]

Function:
- physiological function (scrB-defective strains exhibit sucrose sensitivity); Streptococcus mutans serotype c [Lunsford 1986]

Subunits:
- in wild-type Streptococcus mutans, the protein is present as a 43,000-Mr species; Streptococcus mutans serotype c [Lunsford 1986]
- x * 53000, SDS-PAGE; Klebsiella pneumoniae [Thompson 2001]
- x * 57000, recombinant ScrB; Streptococcus mutans serotype c [Lunsford 1986]

Molecular weight:
- 53000 Da (SDS-PAGE); Klebsiella pneumoniae [Thompson 2001]
- 57000 Da; Streptococcus mutans serotype c [Lunsford 1986]

pH optimum:
- 6.5 (assay at, optimum between 6.5 and 7.0 at 30°C); Corynebacterium glutamicum [Engels 2008]

pH range:
- 5-8 (13% activity at pH 5.0, 45% activity at pH 8.5 if compared to activity at pH 6.5, no activity below pH 3.0); Corynebacterium glutamicum [Engels 2008]

Temperature optimum:
- 45 °C (temperature optimum of ScrB protein); Corynebacterium glutamicum [Engels 2008]

Cloning:
- expressed in Escherichia coli DH5alpha and BL21(DE3), plasmids pGEM-T, pVWEx1, pET16b, recombinant protein and deletion mutant; Corynebacterium glutamicum [Engels 2008]
- expression in Escherichia coli; Klebsiella pneumoniae, Streptococcus mutans serotype c [Thompson 2001, Lunsford 1986]

Purification:
- gel filtration; Corynebacterium glutamicum [Engels 2008]
- recombinant enzyme; Klebsiella pneumoniae [Thompson 2001]

Names used:
- S-6-P hydrolase; Streptococcus pneumoniae [Iyer 2007]
- scrB; Klebsiella pneumoniae, Streptococcus mutans [Thompson 2001, Wang 2003]
- scrB (sucrose-6-phosphate hydrolase component of the Streptococcus mutans phosphoenolpyruvate-dependent sucrose phosphotransferase system); Streptococcus mutans serotype c [Lunsford 1986]
- scrB protein; Corynebacterium glutamicum [Engels 2008]
- ScrH; Streptococcus pneumoniae [Iyer 2007]
- sucrose 6-phosphate hydrolase; Corynebacterium glutamicum [Engels 2008]
- sucrose-6-P hydrolase; Klebsiella pneumoniae [Thompson 2001]
- sucrose-6-P-hydrolase; Klebsiella pneumoniae [Thompson 2001]
- Sucrose-6-phosphate hydrolase; Klebsiella pneumoniae, Streptococcus mutans, Actinobacillus succinogenes [Thompson 2001, Wang 2003, Jiang 2014]
- SusH; Streptococcus pneumoniae [Iyer 2007]

References:
[Thompson 2001] Thompson, J.; Robrish, S.A.; Immel, S.; Lichtenthaler, F.W.; Hall, B.G.; Pikis, A. Metabolism of sucrose and its five linkage-isomeric alpha-D-glucosyl-D-fructoses by Klebsiella pneumoniae. Participation and properties of sucrose-6-phosphate hydrolase and phospho-alpha-glucosidase (2001), J. Biol. Chem., 276, 37415-37425.
[Wang 2003] Wang, B.; Kuramitsu, H.K. Control of enzyme IIscr and sucrose-6-phosphate hydrolase activities in Streptococcus mutans by transcriptional repressor ScrR binding to the cis-active determinants of the scr regulon (2003), J. Bacteriol., 185, 5791-5799.
[Iyer 2007] Iyer, R.; Camilli, A. Sucrose metabolism contributes to in vivo fitness of Streptococcus pneumoniae (2007), Mol. Microbiol., 66, 1-13.
[Engels 2008] Engels, V.; Georgi, T.; Wendisch, V.F. ScrB (Cg2927) is a sucrose-6-phosphate hydrolase essential for sucrose utilization by Corynebacterium glutamicum (2008), FEMS Microbiol. Lett., 289, 80-89.
[Jiang 2014] Jiang, M.; Dai, W.; Xi, Y.; Wu, M.; Kong, X.; Ma, J.; Zhang, M.; Chen, K.; Wei, P. Succinic acid production from sucrose by Actinobacillus succinogenes NJ113 (2014), Biores. Technol., 153, 327-332.
[Lunsford 1986] Lunsford, R.; Macrina, F. Molecular cloning and characterization of scrB, the structural gene for the Streptococcus mutans phosphoenolpyruvate-dependent sucrose phosphotransferase system sucrose-6-phosphate hydrolase (1986), J. Bacteriol., 166, 426-434.